Myc (c-Myc L-Myc N-Myc)
Signalling relations curated in SPIKE. Organism: Homo sapiens.

Family with members: MYCN, MYCL, MYC